Kinetic measurements of one enzymatic reaction
Streptomyces argillaceus: Methyltransferases (EC 2.1.1), mtmMII (Q194P8). Source: MtmMII-mediated C-methylation during biosynthesis of the antitumor drug mithramycin is essential for biological activity and DNA-drug interaction (PMID 14660589).
  - forward direction; rate law Random Bi Bi; pH 8, 30 °C; Kd(S-Adenosyl-L-methionine) 4.827e-05 M, concentration(Premithramycin A3') 0 to 0.00025 M, Km(S-Adenosyl-L-methionine) 2.32e-05 M, concentration(S-Adenosyl-L-methionine) 0 to 0.00025 M, Vmax 0.000325 mol s^-1 g^-1, Km(Premithramycin A3') 2.95e-06 M

Reaction: S-Adenosyl-L-methionine + Premithramycin A3' <-> H+ + S-Adenosyl-L-homocysteine + Premithramycin A3 (SABIO-RK)